Redox regulation of neuromuscular decompensation in heart contraction and swimming behavior enabled by surf1 Drer
Organism: Danio rerio
Type: Gene Ontology causal activity model

Activities:
1. activity of surf1 [PMID 36795052]
   is causally upstream of or within heart contraction [PMID 36795052]
2. activity of surf1 [PMID 36795052]
   is causally upstream of or within swimming behavior [PMID 36795052]

Gene products: surf1